Organism: Homo sapiens

Ligands in cell-cell communication lists:
SEMA4D (Semaphorin-4D): listed by ICELLNET v2; Semaphorin; PMID 15210733

Receptor: PLXNB1+ERBB2